Ortholog: lacto-N-biosidase
KEGG ortholog K27982
EC: 3.2.1.140
